MNXR108267: N-feruloylglycine amidohydrolase

Reaction: glycine (MNXM29) + (E)-ferulate (MNXM573) = N-feruloylglycine (MNXM4728) + H2O (WATER)
Mass and charge balanced.
Compounds:
- glycine (MNXM29; chebi:57305), C2H5NO2, charge 0, SMILES [NH3+]CC(=O)[O-]
- (E)-ferulate (MNXM573; chebi:29749), C10H9O4, charge -1, SMILES COC1=CC(/C=C/C(=O)[O-])=CC=C1O
- N-feruloylglycine (MNXM4728; chebi:58236), C12H12NO5, charge -1, SMILES COC1=C(O)C=CC(/C=C/C(=O)NCC(=O)[O-])=C1
- H2O (WATER; mnx:WATER), H2O, charge 0, SMILES [H]O[H]
EC numbers: 3.5.1.71 (N-feruloylglycine deacylase)

The same reaction in each source database:
- KEGG R03579 (N-feruloylglycine amidohydrolase): N-Feruloylglycine + H2O <=> Ferulate + Glycine
- MetaCyc N-FERULOYLGLYCINE-DEACYLASE-RXN: N-feruloylglycine + H2O => ferulate + glycine
- Rhea 10484: N-feruloylglycine + H2O = (E)-ferulate + glycine
- ModelSEED rxn02555 (N-Feruloylglycine amidohydrolase; N-feruloylglycine amidohydrolase; N-feruloylglycine deacylase; N-feruloylglycine hydrolase; R03579): H2O + N-Feruloylglycine = Glycine + Ferulate
